Caption: Working model of SND1, negatively regulating ABI4 in the ABA biosynthesis pathway. SND1 is a master switch for the formation of secondary cell walls through the induction of Myb46 under normal conditions. For a strong and successful plant growth, SND1 directly binds to the ABI4 promoter and negatively regulates the expression of the ABI4 transcript, inhibiting of the ABA biosynthesis pathway. SND1 is induced by osmotic stress and inhibits continuous ABA production under these conditions.
Paper: Dual role of SND1 facilitates efficient communication between abiotic stress signalling and normal growth in Arabidopsis. Chan Young Jeong, et al. Sci Rep. 2018;8:10114. PMC6031621, F6
Pathway figure: Working model of SND1, negatively regulating ABI4 in the ABA biosynthesis pathway
